EC 1.14.17.3: peptidylglycine monooxygenase (BRENDA) (part 1 of 6)
Reaction: peptidylglycine + ascorbate + O2 = peptidyl(2-hydroxyglycine) + dehydroascorbate + H2O
Class: Oxidoreductases > Acting on paired donors, with incorporation or reduction of molecular oxygen > With reduced ascorbate as one donor, and incorporation of one atom of oxygen into the other donor
Synonyms: alpha-AE, bifunctional PAM, bifunctional peptidylglycine alpha-amidating monooxygenase, CG3832, hPHMcc, More, PAM, PAM-1, PAM-2, PAM-A, PAM-B, PAM/PHM, peptide alpha-amidating enzyme, peptide alpha-amide synthase, peptide-alpha-amide synthetase, peptidyl alpha-amidating enzyme, peptidyl alpha-hydroxylating monooxygenase, peptidyl-glycine alpha-amidating monooxygenase, peptidylglycine 2-hydroxylase, peptidylglycine alpha-amidating mono-oxygenase, peptidylglycine alpha-amidating monooxygenase, peptidylglycine alpha-hydroxylase, peptidylglycine alpha-hydroxylating monooxygenase, peptidylglycine alpha-hydroxylating-monooxygenase, peptidylglycine alpha-monooxygenase, peptidylglycine monooxygenase, peptidylglycine-alpha-amidating monooxygenase, PHM, PHMcc, synthase, peptide alpha-amide, type A PAM

Protein in Rattus norvegicus: studied in [Glembotski 1985, Beaudry 1990, Glembotski 1984, Mehta 1988, Girard 1999, Merkler 1995, Francisco 2003, Bell 2003, Francisco 2004, Chen 2004, Owen 2004, Bauman 2006a, Prohaska 2006, Bauman 2006b, Bauer 2007, Bauman 2007, de la Lande 2007, Sharma 2009, Chufan 2010, McIntyre 2010]; 2 forms: type A and B [Merkler 1991]; PAM-1 and PAM-2 [Oyarce 1993]; Pam (P14925) (bifunctional alpha-AE) [Bell 1997]; bifunctional alpha-AE [Jaron 2001, Francisco 1998, Jaron 2002, Francisco 2002]; bifunctional copper- and zinc-dependent enzyme [Miller 2003]; Holtzman rats, copper-deficient rats via copper-deficient diet [Prohaska 2005]; Sprague-Dawley, at least 3 different splicing variants PAM-1, PAM-2, and PAM-3 [Labrador 2004]; bifunctional enzyme showing peptidylglycine alpha-hydroxylating monooxygenase, PHM, EC 1.14.17.3, and peptidylamidoglycolate lyase, PAL, EC 4.3.2.5, activities [Barratt 2004]; Pam (P14925) [Crespo 2006, Merkler 2008, McIntyre 2009, Chauhan 2014, Chauhan 2016, Kline 2016, Martin-Diaconescu 2016, Abad 2014, Bonnemaison 2015, McIntyre 2016]
Reaction and mechanism in Rattus norvegicus: [peptide]-glycine + 2 ascorbate + O2 = [peptide]-(2S)-2-hydroxyglycine + 2 monodehydroascorbate + H2O (sequential activity of 2 enzymes contained within a bifunctional protein) [Oyarce 1993, Francisco 1998]; [peptide]-glycine + 2 ascorbate + O2 = [peptide]-(2S)-2-hydroxyglycine + 2 monodehydroascorbate + H2O (kinetic model for slow-binding inhibition) [Merkler 1995]; [peptide]-glycine + 2 ascorbate + O2 = [peptide]-(2S)-2-hydroxyglycine + 2 monodehydroascorbate + H2O (structural analysis) [Jaron 2001]; [peptide]-glycine + 2 ascorbate + O2 = [peptide]-(2S)-2-hydroxyglycine + 2 monodehydroascorbate + H2O (equilibrium ordered mechanism) [Francisco 1998]; [peptide]-glycine + 2 ascorbate + O2 = [peptide]-(2S)-2-hydroxyglycine + 2 monodehydroascorbate + H2O (kinetic analysis) [Francisco 1998]; [peptide]-glycine + 2 ascorbate + O2 = [peptide]-(2S)-2-hydroxyglycine + 2 monodehydroascorbate + H2O (structural analysis of mutant H172A, binding of ligands CO, Cu2+) [Jaron 2002]; [peptide]-glycine + 2 ascorbate + O2 = [peptide]-(2S)-2-hydroxyglycine + 2 monodehydroascorbate + H2O (cleavage of CN bond in N-acetylated glycines, R-CO-NH-CH2-COOH, e.g. found in neuropeptide prohormones) [Miller 2003]; [peptide]-glycine + 2 ascorbate + O2 = [peptide]-(2S)-2-hydroxyglycine + 2 monodehydroascorbate + H2O (bifunctional enzyme showing peptidylglycine alpha-hydroxylating monooxygenase, EC 1.14.17.3, and peptidylamidoglycolate lyase, PAL, EC 4.3.2.5, activities, the enzyme possesses 2 catalytic domains) [Prohaska 2005, Labrador 2004]; [peptide]-glycine + 2 ascorbate + O2 = [peptide]-(2S)-2-hydroxyglycine + 2 monodehydroascorbate + H2O (equilibrium-ordered and steady-state-random or -ordered reaction mechanism for the wild-type and the mutant Y318F enzyme, respectively, active site Y318 is involved, C-H bond activation is dominated by quantum mechanical tunneling, peptide substrate binding structure at the active site) [Francisco 2003]; [peptide]-glycine + 2 ascorbate + O2 = [peptide]-(2S)-2-hydroxyglycine + 2 monodehydroascorbate + H2O (mechanism, substrate binding structure) [Bell 2003]; [peptide]-glycine + 2 ascorbate + O2 = [peptide]-(2S)-2-hydroxyglycine + 2 monodehydroascorbate + H2O (inter-copper electron transfer, interdomain structure) [Francisco 2004]; [peptide]-glycine + 2 ascorbate + O2 = [peptide]-(2S)-2-hydroxyglycine + 2 monodehydroascorbate + H2O (bifunctional enzyme showing peptidylglycine alpha-hydroxylating monooxygenase, PHM, EC 1.14.17.3, and peptidylamidoglycolate lyase, PAL, EC 4.3.2.5, activities) [Barratt 2004]
Reaction and mechanism in Rattus norvegicus: [peptide]-glycine + 2 ascorbate + O2 = [peptide]-(2S)-2-hydroxyglycine + 2 monodehydroascorbate + H2O (detailed analysis of the reaction mechanism, role of noncoupled nature of the active site) [Chen 2004]; [peptide]-glycine + 2 ascorbate + O2 = [peptide]-(2S)-2-hydroxyglycine + 2 monodehydroascorbate + H2O (detailed analysis of the reaction mechanism, reaction scheme, strictly ordered ping-pong kinetic mechanism in which ascorbate first reduces Cu(II) to Cu(I), semidehydroascorbate being released, after which the peptide binds and finally oxygen, active site structure) [Owen 2004]; [peptide]-glycine + 2 ascorbate + O2 = [peptide]-(2S)-2-hydroxyglycine + 2 monodehydroascorbate + H2O (stopped-flow studies of the reduction of the copper centers suggest a bifurcated electron transfer pathway in peptidylglycine monooxygenase) [Chauhan 2016]; [peptide]-glycine + 2 ascorbate + O2 = [peptide]-(2S)-2-hydroxyglycine + 2 monodehydroascorbate + H2O (equilibrium ordered mechanism in which substrate binds prior to oxygen) [Kline 2016]; [peptide]-glycine + 2 ascorbate + O2 = [peptide]-(2S)-2-hydroxyglycine + 2 monodehydroascorbate + H2O (reaction mechanism simulation using quantum mechanics/molecular mechanics calculations, molecular dynamics simulations, and the enzyme crystal structure, PDB 1SDW, detailed overview. The overall reaction of PHM consists of a stereospecific hydroxylation of the pro-S hydrogen using molecular O2 as oxygen source. Two electrons and two protons are consumed during the reaction. Ascorbate is the best (but not the only possible) reductant. In the protein resting state, both copper atoms are in the +2 oxidation state and are reduced by ascorbate to +1. Molecular oxygen then binds to CuM as the substrate binds to the protein. first and rate-limiting step is hydrogen abstraction, second step is OH rebinding via double protonated intermediate and transition state (TS2)) [Abad 2014]
Natural substrates and products in Rattus norvegicus: peptidylglycine + ascorbate + O2 -> peptidyl(2-hydroxyglycine) + dehydroascorbate + H2O [Glembotski 1985, Beaudry 1990, Merkler 1991, Glembotski 1984, Mehta 1988, Oyarce 1993, Girard 1999, Merkler 1995, Bell 1997, Jaron 2001, Francisco 1998, Bell 2003, McIntyre 2009, Chauhan 2016, Kline 2016, Abad 2014]; glutathione + ascorbate + O2 -> gamma-Glu-Cys-NH2 + glyoxylate + dehydroascorbate + H2O [Miller 2003]; cleavage of CN bond in N-acetylated glycines, R-CO-NH-CH2-COOH, e.g. found in neuropeptide prohormones, inhibition of the enzyme leads to a decrease in alpha-aminated peptide production and accumulation of glycine-extended precursors [Miller 2003]; R-CO-NH-CH2-COOH + ascorbate + O2 -> R-CO-NH2 + CHO-COOH + dehydroascorbate + H2O [Miller 2003]; enzyme is involved in peptide posttranslational activation [Prohaska 2005]; peptidylglycine + ascorbate + O2 -> peptidyl(2-hydroxyglycine) + dehydroascorbate + H2O (peptidylglycine alpha-hydroxylating monooxygenase reaction; product: the carbinol is the substrate for the peptidylamidoglycolate lyase reaction, EC 4.3.2.5, forming glyoxylate and amidated peptide) [Prohaska 2005, Labrador 2004]; enzyme might be involved in secretory vesicle budding and fusion in the cardiac ANP-secretory pathway [Labrador 2004]; enzyme catalyzes the production of neurohormones and neurotransmitters [Francisco 2004]; enzyme catalyzes the biosynthesis of peptide hormones through radical cleavage of the C-terminal glycine residues of the corresponding prohormones [Barratt 2004]; peptidylglycine + ascorbate + O2 -> peptidyl(2-hydroxylglycine) + dehydroascorbate + H2O (peptidylglycine alpha-hydroxylating monooxygenase reaction; product: the carbinol is the substrate for the peptidylamidoglycolate lyase reaction, EC 4.3.2.5, forming glyoxylate and amidated peptide) [Barratt 2004]; enzyme is required for amidation of autocrine growth factors causing proliferation in tumor cells [Owen 2004]; peptidyl-glycine + ascorbate + O2 -> peptidyl-(2-hydroxylglycine) + dehydroascorbate + H2O [de la Lande 2007]; PAM is the rate-limiting enzyme for the generation of carboxy-terminal alpha-amidated neuropeptides [Sharma 2009]; calcitonin + ascorbate + O2 -> ? + dehydroascorbate + H2O [Abad 2014]; oxytoxin + ascorbate + O2 -> ? + dehydroascorbate + H2O [Abad 2014]; substance P + ascorbate + O2 -> ? + dehydroascorbate + H2O [Abad 2014]; thyrotropin + ascorbate + O2 -> ? + dehydroascorbate + H2O [Abad 2014]; constitutive-like secretion of POMC products in recombinant enzyme-expressing cells [Bonnemaison 2015]
Natural substrates and products in Rattus norvegicus: proopiomelanocortin peptide + ascorbate + O2 -> proopiomelanocortin peptidyl(2-hydroxyglycine) + dehydroascorbate + H2O (a POMC 18-kDa fragment) [Bonnemaison 2015]; peptidylglycine + ascorbate + O2 -> peptidyl(2-hydroxyglycine) + dehydroascorbate + H2O (the enzyme catalyzes the final reaction in the maturation of alpha-amidated peptide hormones) [McIntyre 2016]
Substrates and products in Rattus norvegicus: adrenocorticotrophic hormone(9-14) + ascorbate + O2 -> adrenocorticotrophic hormone(9-13)-2-hydroxyglycine + dehydroascorbate + H2O [Glembotski 1985]; alpha-N-acetyl-adrenocorticotrophic hormone(1-14) + ascorbate + O2 -> alpha-N-acetyl-adrenocorticotrophic hormone(1-13)-2-hydroxyglycine + dehydroascorbate + H2O [Glembotski 1985]; D-Tyr-Val-Gly + ascorbate + O2 -> D-Tyr-Val-2-hydroxyglycine + dehydroascorbate + H2O [Glembotski 1985, Merkler 1995, Prohaska 2006]; substrates are also physiologically relevant peptides related to alpha-melanotropine [Glembotski 1985]; peptidylglycine + ascorbate + O2 -> peptidyl(2-hydroxyglycine) + dehydroascorbate + H2O (COOH-terminal glycine) [Glembotski 1985, Beaudry 1990, Merkler 1991, Glembotski 1984, Mehta 1988, Oyarce 1993, Girard 1999, Bell 1997, Jaron 2001, Francisco 1998, Jaron 2002]; dansyl-D-Tyr-Val-Gly + ascorbate + O2 -> dansyl-D-Tyr-Val-2-hydroxyglycine + dehydroascorbate + H2O [Beaudry 1990, Mehta 1988, Merkler 1995, Bell 1997, Jaron 2001, Bauman 2006a, Bauman 2006b, Bauman 2007]; dansyl-D-Tyr-Val-Gly + ascorbate + O2 -> dansyl-D-Tyr-Val-2-hydroxyglycine + dehydroascorbate + H2O (stereospecific) [Merkler 1991]; alpha-N-acetyl-adrenocorticotrophic hormone(1-14) + ascorbate + O2 <=> alpha-N-acetyl-adrenocorticotrophic hormone(1-13)-2-hydroxyglycine + dehydroascorbate + H2O (inhibitory substrate) [Glembotski 1984]; D-Tyr-Val-Gly + ascorbate + O2 -> D-Tyr-Val-2-hydroxyglycine + dehydroascorbate + H2O (synthetic peptid) [Glembotski 1984]; monoiodo-D-Tyr-Val-Gly + ascorbate + O2 -> monoiodo-D-Tyr-Val-2-hydroxyglycine + dehydroascorbate + H2O (synthetic peptid) [Glembotski 1984]; specificity [Glembotski 1984]; endorphins are inhibitory substrates [Glembotski 1984]; peptidylglycine + ascorbate + O2 -> peptidyl(2-hydroxyglycine) + dehydroascorbate + H2O (requirement for O2) [Glembotski 1984, Jaron 2001, Francisco 1998, Jaron 2002]; alpha-N-acetyl-Tyr-Val-Gly + ascorbate + O2 -> alpha-N-acetyl-Tyr-Val-2-hydroxyglycine + dehydroascorbate + H2O [Oyarce 1993, Girard 1999, Jaron 2001]; monoiodo-alpha-N-acetyl-Tyr-Val-Gly + ascorbate + O2 -> monoiodo-alpha-N-acetyl-Tyr-Val-2-hydroxyglycine + dehydroascorbate + H2O [Oyarce 1993, Girard 1999, Jaron 2002]; EC 1.14.17.3 is often called peptidylglycine alpha-amidating monooxygenase (PAM) and the alpha-amidated product is mentioned as the product of the reaction, but the alpha-amidation of glycine-extended peptides is a two-step process catalyzed by 2 enzymes: 1. EC 1.14.17.3: production of peptidyl(2-hydroxyglycine) by a copper, molecular oxygen and ascorbate-dependent peptidyl-glycine alpha-hydroxylating monooxygenase (PMH) and 2. conversion of the peptidyl-alpha-hydroxyglycine derivative into an alpha-amidated product at physiological pH by peptidyl-alpha-hydroxyglycine alpha-amidating lyase [Oyarce 1993, Girard 1999, Merkler 1995]
Substrates and products in Rattus norvegicus: peptidylglycine + ascorbate + O2 -> peptidyl(2-hydroxyglycine) + dehydroascorbate + H2O (COOH-terminal glycine; product: semidehydroascorbate) [Merkler 1995]; N-dansyl-Tyr-Val-Gly + ascorbate + O2 => (S)-N-dansyl-Tyr-Val-alpha-hydroxyglycine + dehydroascorbate + H2O [Bell 1997]; hippuric acid + ascorbate + O2 -> alpha-hydroxyhippuric acid + dehydroascorbate + H2O (i.e. N-benzoylglycine) [Francisco 1998, Francisco 2002]; cleavage of C-H bond in the second reaction step is irreversible [Francisco 2002]; tunneling of hydrogen ion, relatively flexible [Francisco 2002]; peptidylglycine + ascorbate + O2 -> peptidyl(2-hydroxyglycine) + dehydroascorbate + H2O [Francisco 2002, McIntyre 2016]; D-Tyr-Val-Gly + ascorbate + O2 -> D-Tyr-Val-NH2 + glyoxylate + dehydroascorbate + H2O [Miller 2003]; gamma-Glu-Gly-Gly + ascorbate + O2 -> gamma-Glu-Gly-NH2 + glyoxylate + dehydroascorbate + H2O [Miller 2003]; leukotriene C4 + ascorbate + O2 -> ? + dehydroascorbate + H2O [Miller 2003]; substrate specificity, cleavage of CN bond in N-acetylated glycines, R-CO-NH-CH2-COOH, e.g. found in neuropeptide prohormones [Miller 2003]; N-acetylglycine + ascorbate + O2 -> acetylamine + glyoxylate + dehydroascorbate + H2O [Miller 2003]; N-decanoylglycine + ascorbate + O2 -> decanoylamine + glyoxylate + dehydroascorbate + H2O [Miller 2003]; N-hexanoylglycine + ascorbate + O2 -> hexanoylamine + glyoxylate + dehydroascorbate + H2O [Miller 2003]; R-CO-NH-CH2-COOH + ascorbate + O2 -> R-CO-NH2 + CHO-COOH + dehydroascorbate + H2O (via hydroxylated reaction intermediates) [Miller 2003]; S-(1,2-dicarboxyethyl)-glutathione + ascorbate + O2 -> S-(1,2-dicarboxyethyl)-gamma-Glu-Cys-NH2 + glyoxylate + dehydroascorbate + H2O [Miller 2003]; S-(4-nitrobenzyl)-glutathione + ascorbate + O2 -> S-(4-nitrobenzyl)-gamma-Glu-Cys-NH2 + glyoxylate + dehydroascorbate + H2O [Miller 2003]; S-butyl-glutathione + ascorbate + O2 -> S-butyl-gamma-Glu-Cys-NH2 + glyoxylate + dehydroascorbate + H2O [Miller 2003]; S-decyl-glutathione + ascorbate + O2 -> S-decyl-gamma-Glu-Cys-NH2 + glyoxylate + dehydroascorbate + H2O [Miller 2003]; S-ethyl-glutathione + ascorbate + O2 -> S-ethyl-gamma-Glu-Cys-NH2 + glyoxylate + dehydroascorbate + H2O [Miller 2003]; S-hexyl-glutathione + ascorbate + O2 -> S-hexyl-gamma-Glu-Cys-NH2 + glyoxylate + dehydroascorbate + H2O [Miller 2003]; S-methyl-glutathione + ascorbate + O2 -> S-methyl-gamma-Glu-Cys-NH2 + glyoxylate + dehydroascorbate + H2O [Miller 2003]; S-octyl-glutathione + ascorbate + O2 -> S-octyl-gamma-Glu-Cys-NH2 + glyoxylate + dehydroascorbate + H2O [Miller 2003]
Substrates and products in Rattus norvegicus: S-propyl-glutathione + ascorbate + O2 -> S-propyl-gamma-Glu-Cys-NH2 + glyoxylate + dehydroascorbate + H2O [Miller 2003]; hippuric acid + ascorbate + O2 => ? + dehydroascorbate + H2O (C-H bond cleavage is irreversible, protiated and dideuterated substrate) [Francisco 2003]; peptidylglycine + ascorbate + O2 => peptidyl(2-hydroxyglycine) + dehydroascorbate + H2O (C-H bond cleavage is irreversible, activation of molecular O2 and of the C-H bond of the substrate, mechanism, reductive activation of Cu(II)-OOH to generate a reactive copper-oxo species) [Francisco 2003]; N-acetyl-Tyr-Val-Gly + ascorbate + O2 -> N-acetyl-Tyr-Val-(2-hydroxyglycine) + dehydroascorbate + H2O [Bell 2003]; peptidylglycine + ascorbate + O2 -> peptidyl(2-hydroxyglycine) + dehydroascorbate + H2O (2 Cu2+, A and B, are involved in the catalytic reaction) [Bell 2003]; Phe-Gly-Phe-Gly + ascorbate + O2 -> Phe-Gly-Phe-(2-hydroxyglycine) + dehydroascorbate + H2O [Bell 2003]; dansyl-Gly-Gly-Ser-CO-NH-CH2-COOH + ascorbate + O2 -> ? (substrate contains either protium or deuterium at the CH2-group) [Francisco 2004]; HOOC-NH-CH2-COOH + ascorbate + O2 -> ? (substrate contains either protium or deuterium at the CH2-group) [Francisco 2004]; substrate specificity, effects of substitutions on the glycine substrate, overview [Barratt 2004]; N-acetylglycine + ascorbate + O2 -> N-acetyl(2-hydroxyglycine) + dehydroascorbate + H2O [Barratt 2004]; N-benzoylglycine + ascorbate + O2 -> N-benzoyl(2-hydroxyglycine) + dehydroascorbate + H2O [Barratt 2004]; N-trifluoroacetylglycine + ascorbate + O2 -> N-trifluoroacetyl(2-hydroxyglycine) + dehydroascorbate + H2O [Barratt 2004]; peptidylglycine + ascorbate + O2 -> peptidyl(2-hydroxyglycine) + dehydroascorbate + H2O (peptidylglycine alpha-hydroxylating monooxygenase reaction, diverse glycine derivatives or substitutes; product: the carbinol is the substrate for the peptidylamidoglycolate lyase reaction, EC 4.3.2.5, forming glyoxylate and amidated peptide) [Barratt 2004]; peptidylglycine + ascorbate + O2 -> peptidyl(2-hydroxyglycine) + dehydroascorbate + H2O (formation of a CuIIM-OOH intermediate, intramolecular electron transfer) [Chen 2004]; substrate specificity [Owen 2004]; peptidylglycine + ascorbate + O2 -> peptidyl(2-hydroxyglycine) + dehydroascorbate + H2O (peptidylglycine alpha-hydroxylating monooxygenase reaction; product: the carbinol is the substrate for the peptidylamidoglycolate lyase reaction, EC 4.3.2.5, forming glyoxylate and amidated peptide) [Owen 2004]
Substrates and products in Rattus norvegicus: dansyl-D-Tyr-Val-Gly + H2O2 -> dansyl-D-Tyr-Val-2-hydroxyglycine + H2O (peptidylglycine monooxygenase is able to catalyze the hydroxylation of peptidylglycine substrates starting from the oxidized enzyme and using hydrogen peroxide as the only source of oxygen) [Bauman 2006b]; N-dansyl-L-Tyr-L-Val-Gly + ascorbate + O2 -> N-dansyl-L-Tyr-L-Val-2-hydroxyglycine + dehydroascorbate + H2O [Bauman 2006b]; N-(2,4,6-trinitrophenyl)-D-Tyr-Val-Gly + ascorbate + O2 -> N-(2,4,6-trinitrophenyl)-D-Tyr-Val-(2-hydroxyglycine) + dehydroascorbate + H2O [Bauer 2007]; long distance electron-transfer mechanism between the two distant copper cations, a perfect fitting for a water bridge, molecular dynamics simulations using wild-type and mutant enzymes, overview [de la Lande 2007]; peptidyl-glycine + ascorbate + O2 -> peptidyl-(2-hydroxylglycine) + dehydroascorbate + H2O (PHM catalyzes the stereospecific hydroxylation of the glycine alpha-carbon of all peptidylglycine substrates) [de la Lande 2007]; 2,6-difluorohippuric acid + ascorbate + O2 -> ? [Merkler 2008]; 2-aminohippuric acid + ascorbate + O2 -> ? [Merkler 2008]; 2-hydroxyhippuric acid + ascorbate + O2 -> ? [Merkler 2008]; 2-iodohippuric acid + ascorbate + O2 -> ? [Merkler 2008]; 2-methylhippuric acid + ascorbate + O2 -> ? [Merkler 2008]; 2-propylmercaptoacetylglycine + ascorbate + O2 -> ? [Merkler 2008]; 2-pyridylmercaptoacetylglycine + ascorbate + O2 -> ? [Merkler 2008]; 3-(2-furyl)acryloylglycine + ascorbate + O2 -> ? [Merkler 2008]; 3-chlorohippuric acid + ascorbate + O2 -> ? [Merkler 2008]; 3-indolylacetylglycine + ascorbate + O2 -> ? [Merkler 2008]; 3-methylhippuric acid + ascorbate + O2 -> ? [Merkler 2008]; 3-phenylthiopropionylglycine + ascorbate + O2 -> ? [Merkler 2008]; 4-aminohippuric acid + ascorbate + O2 -> ? [Merkler 2008]; 4-bromohippuric acid + ascorbate + O2 -> ? [Merkler 2008]; 4-chlorohippuric acid + ascorbate + O2 -> ? [Merkler 2008]; 4-ethylhippuric acid + ascorbate + O2 -> ? [Merkler 2008]; 4-hydroxyhippuric acid + ascorbate + O2 -> ? [Merkler 2008]; 4-methoxyhippuric acid + ascorbate + O2 -> ? [Merkler 2008]; 4-methylhippuric acid + ascorbate + O2 -> ? [Merkler 2008]; 4-nitrobenzoyl-Gly-Gly + ascorbate + O2 -> ? [Merkler 2008]; 4-nitrohippuric acid + ascorbate + O2 -> ? [Merkler 2008]; 4-phenylbutyrylglycine + ascorbate + O2 -> ? [Merkler 2008]; 4-propylhippuric acid + ascorbate + O2 -> ? [Merkler 2008]; 4-trifluoromethylhippuric acid + ascorbate + O2 -> ? [Merkler 2008]
Substrates and products in Rattus norvegicus: 5-phenylpentanoylglycine + ascorbate + O2 -> ? [Merkler 2008]; 6-phenylhexanoylglycine + ascorbate + O2 -> ? [Merkler 2008]; 8-phenyloctanoylglycine + ascorbate + O2 -> ? [Merkler 2008]; acetyl-D-alanine + ascorbate + O2 -> ? [Merkler 2008]; acetyl-Gly-Gly + ascorbate + O2 -> ? [Merkler 2008]; benzoyl-D-alanine + ascorbate + O2 -> ? [Merkler 2008]; CBZ-D-alanine + ascorbate + O2 -> ? [Merkler 2008]; CBZ-glycine + ascorbate + O2 -> ? [Merkler 2008]; chloroacetyl-Gly-Gly + ascorbate + O2 -> ? [Merkler 2008]; cinnamoylglycine + ascorbate + O2 -> ? [Merkler 2008]; hippuric acid + ascorbate + O2 -> ? [Merkler 2008]; hippuryl-Gly + ascorbate + O2 -> ? [Merkler 2008]; hippuryl-Gly-Gly + ascorbate + O2 -> ? [Merkler 2008]; hydrocinnamoylglycine + ascorbate + O2 -> ? [Merkler 2008]; isocaproylglycine + ascorbate + O2 -> ? [Merkler 2008]; L-pyroglutamyl-Gly + ascorbate + O2 -> ? [Merkler 2008]; N-(2-furoyl)glycine + ascorbate + O2 -> ? [Merkler 2008]; N-(2-thienylcarbonyl)glycine + ascorbate + O2 -> ? [Merkler 2008]; N-(alpha-methylhydrocinnamoyl)glycine + ascorbate + O2 -> ? [Merkler 2008]; N-(phenylacetyl)glycine + ascorbate + O2 -> ? [Merkler 2008]; N-acetylglycine + ascorbate + O2 -> ? [Merkler 2008]; N-dansyl-Tyr-Val-D-Ala + ascorbate + O2 -> ? [Merkler 2008]; N-[(2-phenylcyclopropyl)carbonyl]glycine + ascorbate + O2 <=> N-[(2-phenylcyclopropyl)carbonyl]-2-hydroxyglycine + dehydroascorbate + H2O [Merkler 2008]; N-[(benzylmercapto)carbonyl]glycine + ascorbate + O2 -> ? [Merkler 2008]; N-[(phenylcyclopropyl)carbonyl]glycine + ascorbate + O2 -> ? [Merkler 2008]; nicotinuric acid + ascorbate + O2 -> ? [Merkler 2008]; phenylhydantoic acid + ascorbate + O2 -> ? [Merkler 2008]; phenylmercaptoacetylglycine + ascorbate + O2 -> ? [Merkler 2008]; phenylthioacetylglycine + ascorbate + O2 -> ? [Merkler 2008]; tBOC-Gly + ascorbate + O2 -> ? [Merkler 2008]; tBOC-Gly-Gly + ascorbate + O2 -> ? [Merkler 2008]; (([(1E)-phenylmethylidene]amino)oxy)acetic acid + ascorbate + O2 -> (2R)-hydroxy(([(1E)-phenylmethylidene]amino)oxy)ethanoic acid + ? (non-enzymatic dealkylation yields benzaldoxime and glyoxylate) [McIntyre 2009]; benzaldehyde imino-oxy acetic acid + O2 -> benzaldoxime + glyoxylate (assay at 37°C, pH 6.0) [McIntyre 2009]; N-Dan-Tyr-Val-Gly + ascorbate + O2 -> N-Dan-Tyr-Val-2-hydroxyglycine + dehydroascorbate + H2O (PAM activity assay, the product is unstable and dismutates to N-Dan-Tyr-Val-NH2 and glyoxylate (EC4.3.2.5)) [Sharma 2009]
Substrates and products in Rattus norvegicus: peptidylglycine + 2 ascorbate + O2 -> peptidyl(2-hydroxyglycine) + 2 semidehydroascorbate + H2O [Chufan 2010, McIntyre 2010]; N-acetylglycine + 2 ascorbate + O2 -> N-acetyl-2-hydroxyglycine + 2 semidehydroascorbate + H2O [McIntyre 2010]; N-butyrylglycine + 2 ascorbate + O2 -> N-butyryl-2-hydroxyglycine + 2 semidehydroascorbate + H2O [McIntyre 2010]; N-decanoylglycine + 2 ascorbate + O2 -> N-decanoyl-2-hydroxyglycine + 2 semidehydroascorbate + H2O [McIntyre 2010]; N-hexanoylglycine + 2 ascorbate + O2 -> N-hexanoyl-2-hydroxyglycine + 2 semidehydroascorbate + H2O [McIntyre 2010]; N-octanoylglycine + 2 ascorbate + O2 -> N-octanoyl-2-hydroxyglycine + 2 semidehydroascorbate + H2O [McIntyre 2010]; N-propionylglycine + 2 ascorbate + O2 -> N-propionyl-2-hydroxyglycine + 2 semidehydroascorbate + H2O [McIntyre 2010]; diiodotyrosylglycine + ascorbate + O2 -> diiodotyrosyl(2-hydroxyglycine) + dehydroascorbate + H2O [Chauhan 2014]; Ac-Tyr-Val-Gly + ascorbate + O2 -> Ac-Tyr-Val-(2-OH-Gly) + dehydroascorbate + H2O [Chauhan 2016]; peptidylglycine alpha-hydroxylating monooxygenase (PHM) catalyzes stereospecific alpha-C hydroxylation of C-terminal glycines, the first step in the alpha-amidation of hormones, growth factors and neurotransmitters. The molecular oxygen-dependent reaction requires two equivalents of ascorbate as exogenous reductant, releasing water and semidehydroascorbate as byproducts; products: (not stated) [Martin-Diaconescu 2016]; proopiomelanocortin peptide + ascorbate + O2 -> proopiomelanocortin peptidyl(2-hydroxyglycine) + dehydroascorbate + H2O (a POMC 18-kDa fragment, establishment of an assay method) [Bonnemaison 2015]; acetyl-glycine + ascorbate + O2 -> ? [McIntyre 2016]
Cofactors in Rattus norvegicus: ascorbate (dependent on) [Glembotski 1985, Beaudry 1990, Merkler 1991, Glembotski 1984, Mehta 1988, Oyarce 1993, Merkler 1995, Bell 1997, Francisco 1998, Bell 2003]; FAD (slight activity with) [Glembotski 1984]; ascorbate [Jaron 2001, Jaron 2002, Francisco 2002, Prohaska 2005, Francisco 2003, Labrador 2004, Francisco 2004, Barratt 2004, Owen 2004, de la Lande 2007, Sharma 2009, Chauhan 2014, Chauhan 2016, Kline 2016, Abad 2014, Bonnemaison 2015]

References:
[Glembotski 1985] Glembotski, C.C. Further characterization of the peptidyl alpha-amidating enzyme in rat anterior pituitary secretory granules (1985), Arch. Biochem. Biophys., 241, 673-683.
[Beaudry 1990] Beaudry, G.A.; Mehta, N.M.; Ray, M.I.; Bertelsen, A.H. Purification and characterization of functional recombinant alpha-amidating enzyme secreted from mammalian cells (1990), J. Biol. Chem., 265, 17694-17699.
[Merkler 1991] Merkler, D.J.; Young, S.D. Recombinant type A rat 75-kDa alpha-amidating enzyme catalyzes the conversion of glycine-extended peptides to peptide amides via an alpha-hydroxyglycine intermediate (1991), Arch. Biochem. Biophys., 289, 192-196.
[Glembotski 1984] Glembotski, C.C.; Eipper, B.A.; Mains, R.E. Characterization of a peptide alpha-amidation activity from rat anterior pituitary (1984), J. Biol. Chem., 259, 6385-6392.
[Mehta 1988] Mehta, N.M.; Gilligan, J.P.; Jones, B.N.; Bertelsen, A.H.; Roos, B.A.; Birnbaum, R.S. Purification of a peptidylglycine alpha-amidating enzyme from transplantable rat medullary thyroid carcinomas (1988), Arch. Biochem. Biophys., 261, 44-54.
[Oyarce 1993] Oyarce, A.M.; Eipper, B.A. Neurosecretory vesicles contain soluble and membrane-associated monofunctional and bifunctional peptidylglycine alpha-amidating monoxygenase proteins (1993), J. Neurochem., 60, 1105-1114.
[Girard 1999] Girard, B.; Ouafik, L.; Boudouresque, F. Characterization and regulation of peptidylglycine alpha-amidating monooxygenase (PAM) expression in H9c2 cardiac myoblasts (1999), Cell Tissue Res., 298, 489-497.
[Merkler 1995] Merkler, D.J.; Kulathila, R.; Francisco, W.A.; Ash, D.E.; Bell, J. The irreversible inactivation of two copper-dependent monooxygenases by sulfite: peptidylglycine alpha-amidating enzyme and dopamine beta-monooxygenase (1995), FEBS Lett., 366, 165-169.
[Bell 1997] Bell, J.; Ash, D.E.; Snyder, L.M.; Kulathila, R.; Blackburn, N.J.; Merkler, D.J. Structural and functional investigations on the role of zinc in bifunctional rat peptidylglycine alpha-amidating enzyme (1997), Biochemistry, 36, 16239-16246.
[Jaron 2001] Jaron, S.; Blackburn, N.J. Characterization of a half-apo derivative of peptidylglycine monooxygenase. Insight into the reactivity of each active site copper (2001), Biochemistry, 40, 6867-6875.
[Francisco 1998] Francisco, W.A.; Merkler, D.J.; Blackburn, N.J.; Klinman, J.P. Kinetic mechanism and intrinsic isotope effects for the peptidylglycine alpha-amidating enzyme reaction (1998), Biochemistry, 37, 8244-8252.
[Jaron 2002] Jaron, S.; Mains, R.E.; Eipper, B.A.; Blackburn, N.J. The catalytic role of the copper ligand H172 of peptidylglycine alpha-hydroxylating monooxygenase (PHM): a spectroscopic study of the H172A mutant (2002), Biochemistry, 41, 13274-13282.
[Francisco 2002] Francisco, W.A.; Knapp, M.J.; Blackburn, N.J.; Klinman, J.P. Hydrogen tunneling in peptidylglycine alpha-hydroxylating monooxygenase (2002), J. Am. Chem. Soc., 124, 8194-8195.
[Miller 2003] Miller, L.A.; Baumgart, L.E.; Chew, G.H.; deLong, M.A.; Galloway, L.C.; Jung, K.W.; Merkler, K.A.; Nagle, A.S.; Poore, D.D.; Yoon, C.H.; Merkler, D.J. Glutathione, S-substituted glutathiones, and leukotriene C4 as substrates for peptidylglycine alpha-amidating monooxygenase (2003), Arch. Biochem. Biophys., 412, 3-12.
[Prohaska 2005] Prohaska, J.R.; Gybina, A.A.; Broderius, M.; Brokate, B. Peptidylglycine-alpha-amidating monooxygenase activity and protein are lower in copper-deficient rats and suckling copper-deficient mice (2005), Arch. Biochem. Biophys., 434, 212-220.
[Francisco 2003] Francisco, W.A.; Blackburn, N.J.; Klinman, J.P. Oxygen and hydrogen isotope effects in an active site tyrosine to phenylalanine mutant of peptidylglycine alpha-hydroxylating monooxygenase: mechanistic implications (2003), Biochemistry, 42, 1813-1819.
[Bell 2003] Bell, J.; El Meskini, R.; D'Amato, D.; Mains, R.E.; Eipper, B.A. Mechanistic investigation of peptidylglycine alpha-hydroxylating monooxygenase via intrinsic tryptophan fluorescence and mutagenesis (2003), Biochemistry, 42, 7133-7142.
[Labrador 2004] Labrador, V.; Brun, C.; Konig, S.; Roatti, A.; Baertschi, A.J. Peptidyl-glycine alpha-amidating monooxygenase targeting and shaping of atrial secretory vesicles: inhibition by mutated N-terminal ProANP and PBA (2004), Circ. Res., 95, 98-109.
[Francisco 2004] Francisco, W.A.; Wille, G.; Smith, A.J.; Merkler, D.J.; Klinman, J.P. Investigation of the pathway for inter-copper electron transfer in peptidylglycine alpha-amidating monooxygenase (2004), J. Am. Chem. Soc., 126, 13168-13169.
[Barratt 2004] Barratt, B.J.; Easton, C.J.; Henry, D.J.; Li, I.H.; Radom, L.; Simpson, J.S. Inhibition of peptidylglycine alpha-amidating monooxygenase by exploitation of factors affecting the stability and ease of formation of glycyl radicals (2004), J. Am. Chem. Soc., 126, 13306-13311.
[Chen 2004] Chen, P.; Solomon, E.I. Oxygen activation by the noncoupled binuclear copper site in peptidylglycine alpha-hydroxylating monooxygenase. Reaction mechanism and role of the noncoupled nature of the active site (2004), J. Am. Chem. Soc., 126, 4991-5000.
[Owen 2004] Owen, T.C.; Merkler, D.J. A new proposal for the mechanism of glycine hydroxylation as catalyzed by peptidylglycine alpha-hydroxylating monooxygenase (PHM) (2004), Med. Hypotheses, 62, 392-400.
[Bauman 2006a] Bauman, A.T.; Jaron, S.; Yukl, E.T.; Burchfiel, J.R.; Blackburn, N.J. pH Dependence of peptidylglycine monooxygenase. Mechanistic implications of Cu-methionine binding dynamics (2006), Biochemistry, 45, 11140-11150.
[Prohaska 2006] Prohaska, J.R.; Broderius, M. Plasma peptidylglycine alpha-amidating monooxygenase (PAM) and ceruloplasmin are affected by age and copper status in rats and mice (2006), Comp. Biochem. Physiol. B, 143, 360-366.
[Crespo 2006] Crespo, A.; Marti, M.A.; Roitberg, A.E.; Amzel, L.M.; Estrin, D.A. The catalytic mechanism of peptidylglycine alpha-hydroxylating monooxygenase investigated by computer simulation (2006), J. Am. Chem. Soc., 128, 12817-12828.
[Bauman 2006b] Bauman, A.T.; Yukl, E.T.; Alkevich, K.; McCormack, A.L.; Blackburn, N.J. The hydrogen peroxide reactivity of peptidylglycine monooxygenase supports a Cu(II)-superoxo catalytic intermediate (2006), J. Biol. Chem., 281, 4190-4198.
[Bauer 2007] Bauer, J.D.; Sunman, J.A.; Foster, M.S.; Thompson, J.R.; Ogonowski, A.A.; Cutler, S.J.; May, S.W.; Pollock, S.H. Anti-inflammatory effects of 4-phenyl-3-butenoic acid and 5-(acetylamino)-4-oxo-6-phenyl-2-hexenoic acid methyl ester, potential inhibitors of neuropeptide bioactivation (2007), J. Pharmacol. Exp. Ther., 320, 1171-1177.
[Bauman 2007] Bauman, A.T.; Ralle, M.; Blackburn, N.J. Large scale production of the copper enzyme peptidylglycine monooxygenase using an automated bioreactor (2007), Protein Expr. Purif., 51, 34-38.
[de la Lande 2007] de la Lande, A.; Marti, S.; Parisel, O.; Moliner, V. Long distance electron-transfer mechanism in peptidylglycine alpha-hydroxylating monooxygenase: a perfect fitting for a water bridge (2007), J. Am. Chem. Soc., 129, 11700-11707.
[Merkler 2008] Merkler, D.J.; Asser, A.S.; Baumgart, L.E.; Carballo, N.; Carpenter, S.E.; Chew, G.H.; Cosner, C.C.; Dusi, J.; Galloway, L.C.; Lowe, A.B.; Lowe, E.W.; King, L.; Kendig, R.D.; Kline, P.C.; Malka, R.; Merkler, K.A.; McIntyre, N.R.; Romero, M.; Wilcox, B.J.; Owen, T.C. Substituted hippurates and hippurate analogs as substrates and inhibitors of peptidylglycine alpha-hydroxylating monooxygenase (PHM) (2008), Bioorg. Med. Chem., 16, 10061-10074.
[McIntyre 2009] McIntyre, N.R.; Lowe, E.W.; Merkler, D.J. Imino-oxy acetic acid dealkylation as evidence for an inner-sphere alcohol intermediate in the reaction catalyzed by peptidylglycine alpha-hydroxylating monooxygenase (2009), J. Am. Chem. Soc., 131, 10308-10319.
[Sharma 2009] Sharma, S.D.; Raghuraman, G.; Lee, M.S.; Prabhakar, N.R.; Kumar, G.K. Intermittent hypoxia activates peptidylglycine alpha-amidating monooxygenase in rat brain stem via reactive oxygen species-mediated proteolytic processing (2009), J. Appl. Physiol., 106, 12-19.
[Chufan 2010] Chufan, E.E.; Prigge, S.T.; Siebert, X.; Eipper, B.A.; Mains, R.E.; Amzel, L.M. Differential reactivity between two copper sites in peptidylglycine alpha-hydroxylating monooxygenase (2010), J. Am. Chem. Soc., 132, 15565-15572.
[McIntyre 2010] McIntyre, N.R.; Lowe, E.W.; Belof, J.L.; Ivkovic, M.; Shafer, J.; Space, B.; Merkler, D.J. Evidence for substrate preorganization in the peptidylglycine alpha-amidating monooxygenase reaction describing the contribution of ground state structure to hydrogen tunneling (2010), J. Am. Chem. Soc., 132, 16393-16402.
[Chauhan 2014] Chauhan, S.; Kline, C.D.; Mayfield, M.; Blackburn, N.J. Binding of copper and silver to single-site variants of peptidylglycine monooxygenase reveals the structure and chemistry of the individual metal centers (2014), Biochemistry, 53, 1069-1080 .
[Chauhan 2016] Chauhan, S.; Hosseinzadeh, P.; Lu, Y.; Blackburn, N.J. Stopped-flow studies of the reduction of the copper centers suggest a bifurcated electron transfer pathway in peptidylglycine monooxygenase (2016), Biochemistry, 55, 2008-2021 .
[Kline 2016] Kline, C.D.; Blackburn, N.J. Substrate-induced carbon monoxide reactivity suggests multiple enzyme conformations at the catalytic copper M-center of peptidylglycine monooxygenase (2016), Biochemistry, 55, 6652-6661 .
[Martin-Diaconescu 2016] Martin-Diaconescu, V.; Chacon, K.N.; Delgado-Jaime, M.U.; Sokaras, D.; Weng, T.C.; DeBeer, S.; Blackburn, N.J. Kbeta valence to core X-ray emission studies of Cu(I) binding proteins with mixed methionine-histidine coordination. Relevance to the reactivity of the M- and H-sites of peptidylglycine monooxygenase (2016), Inorg. Chem., 55, 3431-3439 .
[Abad 2014] Abad, E.; Rommel, J.B.; Kaestner, J. Reaction mechanism of the bicopper enzyme peptidylglycine alpha-hydroxylating monooxygenase (2014), J. Biol. Chem., 289, 13726-13738 .
[Bonnemaison 2015] Bonnemaison, M.L.; Baeck, N.; Duffy, M.E.; Ralle, M.; Mains, R.E.; Eipper, B.A. Adaptor protein-1 complex affects the endocytic trafficking and function of peptidylglycine alpha-amidating monooxygenase, a luminal cuproenzyme (2015), J. Biol. Chem., 290, 21264-21279 .
[McIntyre 2016] McIntyre, N.R.; Lowe, E.W.; Battistini, M.R.; Leahy, J.W.; Merkler, D.J. Inactivation of peptidylglycine alpha-hydroxylating monooxygenase by cinnamic acid analogs (2016), J. Enzyme Inhib. Med. Chem., 31, 551-562 .